Curated chemical-gene interactions, Comparative Toxicogenomics Database (part 2 of 12)
Organism: Rattus norvegicus

- the compound promotes the reaction [Sildenafil Citrate inhibits the reaction [Streptozocin results in increased expression of BAX mRNA]] (PMID 20574430)
- the compound promotes the reaction [Sildenafil Citrate promotes the reaction [Tadalafil inhibits the reaction [Streptozocin results in increased expression of BAX mRNA]]] (PMID 20574430)
- the compound promotes the reaction [Tadalafil inhibits the reaction [Streptozocin results in increased expression of BAX mRNA]] (PMID 20574430)
- the compound promotes the reaction [Tadalafil promotes the reaction [Sildenafil Citrate inhibits the reaction [Streptozocin results in increased expression of BAX mRNA]]] (PMID 20574430)
- [bisphenol A co-treated with the compound] results in increased expression of BCAT1 mRNA (PMID 26496021)
- [bisphenol A co-treated with the compound] results in increased expression of BCAT2 mRNA (PMID 26496021)
- chrysin inhibits the reaction [the compound results in increased expression of BCL2 mRNA] (PMID 29247772)
- cinnamaldehyde inhibits the reaction [the compound results in increased expression of BCL2 mRNA] (PMID 32628957)
- dapoxetine inhibits the reaction [the compound results in increased expression of BCL2 protein] (PMID 27687055)
- Estradiol promotes the reaction [the compound inhibits the reaction [Corticosterone results in decreased expression of BCL2 protein]] (PMID 29625166)
- Finasteride inhibits the reaction [the compound results in increased expression of BCL2 protein] (PMID 25714330, 27687055, 27866977)
- Metformin inhibits the reaction [the compound results in increased expression of BCL2 mRNA] (PMID 26492952)
- Qing Ye Dan inhibits the reaction [the compound results in increased expression of BCL2 protein] (PMID 27866977)
- Resveratrol inhibits the reaction [the compound results in increased expression of BCL2 protein] (PMID 25714330)
- swertiamarin inhibits the reaction [the compound results in increased expression of BCL2 protein] (PMID 27866977)
- the compound inhibits the reaction [Corticosterone results in decreased expression of BCL2 protein] (PMID 29625166)
- the compound inhibits the reaction [Streptozocin results in decreased expression of BCL2 mRNA] (PMID 20574430)
- the compound inhibits the reaction [the compound deficiency results in increased expression of BCL2 protein] (PMID 20850791)
- the compound promotes the reaction [Estradiol inhibits the reaction [Corticosterone results in decreased expression of BCL2 protein]] (PMID 29625166)
- the compound promotes the reaction [Sildenafil Citrate inhibits the reaction [Streptozocin results in decreased expression of BCL2 mRNA]] (PMID 20574430)
- the compound promotes the reaction [Sildenafil Citrate promotes the reaction [Tadalafil inhibits the reaction [Streptozocin results in decreased expression of BCL2 mRNA]]] (PMID 20574430)
- the compound promotes the reaction [Tadalafil inhibits the reaction [Streptozocin results in decreased expression of BCL2 mRNA]] (PMID 20574430)
- the compound promotes the reaction [Tadalafil promotes the reaction [Sildenafil Citrate inhibits the reaction [Streptozocin results in decreased expression of BCL2 mRNA]]] (PMID 20574430)
- Finasteride inhibits the reaction [the compound results in increased expression of BCL2L1 protein] (PMID 25714330)
- Resveratrol inhibits the reaction [the compound results in increased expression of BCL2L1 protein] (PMID 25714330)
- [estradiol 3-benzoate co-treated with [the compound co-treated with Estradiol]] results in increased expression of BCL3 mRNA (PMID 32741896)
- the compound inhibits the reaction [Dexamethasone results in decreased expression of BCL3 mRNA] (PMID 20032058)
- the compound inhibits the reaction [Dexamethasone results in decreased expression of BCR mRNA] (PMID 20032058)
- [estradiol 3-benzoate co-treated with [the compound co-treated with Estradiol]] results in decreased expression of BEX4 mRNA (PMID 32741896)
- the compound inhibits the reaction [Dexamethasone results in decreased expression of BHLHE41 mRNA] (PMID 20032058)
- [estradiol 3-benzoate co-treated with [the compound co-treated with Estradiol]] results in increased expression of BIRC3 mRNA (PMID 32741896)
- the compound inhibits the reaction [Dexamethasone results in increased expression of BIRC3 mRNA] (PMID 20032058)
- [the compound co-treated with Estradiol] results in increased expression of BMP3 mRNA (PMID 32741896)
- [estradiol 3-benzoate co-treated with [the compound co-treated with Estradiol]] results in decreased expression of BMP7 mRNA (PMID 32741896)
- [the compound co-treated with Estradiol] results in decreased expression of BMP7 mRNA (PMID 32741896)
- [estradiol 3-benzoate co-treated with [the compound co-treated with Estradiol]] results in increased expression of BMPER mRNA (PMID 32741896)
- [estradiol 3-benzoate co-treated with [the compound co-treated with Estradiol]] results in increased expression of BRINP3 mRNA (PMID 32741896)
- [bisphenol A co-treated with the compound] results in increased expression of BRWD3 mRNA (PMID 26496021)
- [bisphenol A co-treated with the compound] results in increased expression of BSG mRNA (PMID 26496021)
- [estradiol 3-benzoate co-treated with [the compound co-treated with Estradiol]] results in increased expression of BST1 mRNA (PMID 32741896)
- [bisphenol A co-treated with the compound] results in increased expression of BTBD10 mRNA (PMID 26496021)
- [bisphenol A co-treated with the compound] results in increased expression of BTF3-PS1 mRNA (PMID 26496021)
- [bisphenol A co-treated with the compound] results in increased expression of BTG1C mRNA (PMID 26496021)
- [estradiol 3-benzoate co-treated with [the compound co-treated with Estradiol]] results in increased expression of BTK mRNA (PMID 32741896)
- [estradiol 3-benzoate co-treated with [the compound co-treated with Estradiol]] results in increased expression of BTLA mRNA (PMID 32741896)
- [estradiol 3-benzoate co-treated with [the compound co-treated with Estradiol]] results in decreased expression of BTN2A2 mRNA (PMID 32741896)
- [estradiol 3-benzoate co-treated with [the compound co-treated with Estradiol]] results in increased expression of BTNL9 mRNA (PMID 32741896)
- [estradiol 3-benzoate co-treated with [the compound co-treated with Estradiol]] results in increased expression of BUB1B mRNA (PMID 32741896)
- [bisphenol A co-treated with the compound] results in increased expression of C10H5ORF15 mRNA (PMID 26496021)
- [bisphenol A co-treated with the compound] results in increased expression of C1H11ORF24 mRNA (PMID 26496021)
- [estradiol 3-benzoate co-treated with [the compound co-treated with Estradiol]] results in increased expression of C1QA mRNA (PMID 32741896)
- [estradiol 3-benzoate co-treated with [the compound co-treated with Estradiol]] results in increased expression of C1QB mRNA (PMID 32741896)
- [estradiol 3-benzoate co-treated with [the compound co-treated with Estradiol]] results in increased expression of C1QC mRNA (PMID 32741896)
- the compound inhibits the reaction [Dexamethasone results in decreased expression of C1QTNF3 mRNA] (PMID 20032058)
- [estradiol 3-benzoate co-treated with [the compound co-treated with Estradiol]] results in increased expression of C1R mRNA (PMID 32741896)
- [estradiol 3-benzoate co-treated with [the compound co-treated with Estradiol]] results in increased expression of C1S mRNA (PMID 32741896)
- [estradiol 3-benzoate co-treated with [the compound co-treated with Estradiol]] results in increased expression of C1S-PS1 mRNA (PMID 32741896)
- [estradiol 3-benzoate co-treated with [the compound co-treated with Estradiol]] results in increased expression of C2 mRNA (PMID 32741896)
- [estradiol 3-benzoate co-treated with [the compound co-treated with Estradiol]] results in increased expression of C3 mRNA (PMID 32741896)
- [estradiol 3-benzoate co-treated with [the compound co-treated with Estradiol]] results in increased expression of C3AR1 mRNA (PMID 32741896)
- [estradiol 3-benzoate co-treated with [the compound co-treated with Estradiol]] results in increased expression of C4A mRNA (PMID 32741896)
- the compound inhibits the reaction [Dexamethasone results in increased expression of C4A mRNA] (PMID 20032058)
- [estradiol 3-benzoate co-treated with [the compound co-treated with Estradiol]] results in increased expression of C4B mRNA (PMID 32741896)
- [estradiol 3-benzoate co-treated with [the compound co-treated with Estradiol]] results in increased expression of C5AR2 mRNA (PMID 32741896)
- [estradiol 3-benzoate co-treated with [the compound co-treated with Estradiol]] results in increased expression of C6 mRNA (PMID 32741896)
- [estradiol 3-benzoate co-treated with [the compound co-treated with Estradiol]] results in increased expression of C7 mRNA (PMID 32741896)
- the compound inhibits the reaction [Dexamethasone results in decreased expression of CA4 mRNA] (PMID 20032058)
- [estradiol 3-benzoate co-treated with [the compound co-treated with Estradiol]] results in decreased expression of CABP4 mRNA (PMID 32741896)
- [bisphenol A co-treated with the compound] results in increased expression of CACNA1D mRNA (PMID 26496021)
- [bisphenol A co-treated with the compound] results in decreased expression of CACNG6 mRNA (PMID 26496021)
- [estradiol 3-benzoate co-treated with [the compound co-treated with Estradiol]] results in increased expression of CACNG6 mRNA (PMID 32741896)
- the compound inhibits the reaction [Dexamethasone results in decreased expression of CAMK4 mRNA] (PMID 20032058)
- [estradiol 3-benzoate co-treated with [the compound co-treated with Estradiol]] results in increased expression of CAMP mRNA (PMID 32741896)
- [bisphenol A co-treated with the compound] results in decreased expression of CAPN13 mRNA (PMID 26496021)
- the compound inhibits the reaction [Dexamethasone results in increased expression of CAPN2 mRNA] (PMID 20032058)
- [estradiol 3-benzoate co-treated with [the compound co-treated with Estradiol]] results in increased expression of CAR4 mRNA (PMID 32741896)
- [bisphenol A co-treated with the compound] results in decreased expression of CAR8 mRNA (PMID 26496021)
- [estradiol 3-benzoate co-treated with [the compound co-treated with Estradiol]] results in increased expression of CARD11 mRNA (PMID 32741896)
- [estradiol 3-benzoate co-treated with [the compound co-treated with Estradiol]] results in increased expression of CARD14 mRNA (PMID 32741896)
- [estradiol 3-benzoate co-treated with [the compound co-treated with Estradiol]] results in increased expression of CASP1 mRNA (PMID 32741896)
- [estradiol 3-benzoate co-treated with [the compound co-treated with Estradiol]] results in increased expression of CASP12 mRNA (PMID 32741896)
- acetyl-aspartyl-glutamyl-valyl-aspartal inhibits the reaction [the compound results in increased activity of CASP3 protein] (PMID 25673179)
- benzyloxycarbonyl-isoleucyl-glutamyl-threonyl-aspartic acid fluoromethyl ketone inhibits the reaction [the compound results in increased cleavage of CASP3 protein] (PMID 24658017)
- Carbonyl Cyanide m-Chlorophenyl Hydrazone inhibits the reaction [the compound results in increased cleavage of CASP3 protein] (PMID 24658017)
- chrysin inhibits the reaction [the compound results in decreased cleavage of CASP3 protein] (PMID 29247772)
- dapoxetine inhibits the reaction [the compound results in decreased expression of CASP3 protein modified form] (PMID 27687055)
- Estradiol promotes the reaction [the compound inhibits the reaction [Corticosterone results in increased cleavage of CASP3 protein]] (PMID 29625166)
- Finasteride inhibits the reaction [the compound results in decreased expression of CASP3 protein modified form] (PMID 27687055)
- Finasteride inhibits the reaction [the compound results in increased expression of CASP3 protein] (PMID 25714330)
- Flutamide inhibits the reaction [the compound results in increased cleavage of CASP3 protein] (PMID 24658017)
- Losartan inhibits the reaction [the compound results in increased activity of CASP3 protein] (PMID 25673179)
- Resveratrol inhibits the reaction [the compound results in increased expression of CASP3 protein] (PMID 25714330)
- Silymarin inhibits the reaction [the compound results in decreased activity of CASP3 protein] (PMID 23500659)
- Spironolactone inhibits the reaction [the compound inhibits the reaction [Sorbitol results in increased activity of CASP3 protein]] (PMID 20609311)
- the compound inhibits the reaction [Corticosterone results in increased cleavage of CASP3 protein] (PMID 29625166)
- the compound inhibits the reaction [Sorbitol results in increased activity of CASP3 protein] (PMID 20609311)
- the compound promotes the reaction [Estradiol inhibits the reaction [Corticosterone results in increased cleavage of CASP3 protein]] (PMID 29625166)
- the compound promotes the reaction [Trenbolone Acetate analog results in increased activity of CASP3 protein] (PMID 25461682)
- the compound results in decreased cleavage of and results in decreased activity of CASP3 protein (PMID 12724284)
- tetrakis(N-methyl-4-pyridiniumyl)porphine manganese(III) complex inhibits the reaction [the compound results in increased cleavage of CASP3 protein] (PMID 24658017)
- the compound results in decreased cleavage of and results in decreased activity of CASP6 protein (PMID 12724284)
- Estradiol promotes the reaction [the compound inhibits the reaction [Corticosterone results in increased cleavage of CASP8 protein]] (PMID 29625166)
- Spironolactone inhibits the reaction [the compound inhibits the reaction [Sorbitol results in increased activity of CASP8 protein]] (PMID 20609311)
- the compound inhibits the reaction [Corticosterone results in increased cleavage of CASP8 protein] (PMID 29625166)
- the compound inhibits the reaction [Sorbitol results in increased activity of CASP8 protein] (PMID 20609311)
- the compound promotes the reaction [Estradiol inhibits the reaction [Corticosterone results in increased cleavage of CASP8 protein]] (PMID 29625166)
- Spironolactone inhibits the reaction [the compound inhibits the reaction [Sorbitol results in increased activity of CASP9 protein]] (PMID 20609311)
- the compound inhibits the reaction [Sorbitol results in increased activity of CASP9 protein] (PMID 20609311)
- [estradiol 3-benzoate co-treated with [the compound co-treated with Estradiol]] results in increased expression of CASS4 mRNA (PMID 32741896)
- chrysin inhibits the reaction [the compound results in decreased activity of CAT protein] (PMID 29247772)
- Finasteride inhibits the reaction [the compound results in decreased activity of CAT protein] (PMID 27866977)
- Qing Ye Dan inhibits the reaction [the compound results in decreased activity of CAT protein] (PMID 27866977)
- Silymarin inhibits the reaction [the compound results in decreased activity of CAT protein] (PMID 23500659)
- [bisphenol A co-treated with the compound] results in increased expression of CBR1 mRNA (PMID 26496021)
- [estradiol 3-benzoate co-treated with [the compound co-treated with Estradiol]] results in decreased expression of CCDC162 mRNA (PMID 32741896)
- [bisphenol A co-treated with the compound] results in increased expression of CCDC167 mRNA (PMID 26496021)
- [estradiol 3-benzoate co-treated with [the compound co-treated with Estradiol]] results in increased expression of CCDC170 mRNA (PMID 32741896)
- [estradiol 3-benzoate co-treated with [the compound co-treated with Estradiol]] results in increased expression of CCDC80 mRNA (PMID 32741896)
- [estradiol 3-benzoate co-treated with [the compound co-treated with Estradiol]] results in increased expression of CCDC82 mRNA (PMID 32741896)
- [the compound co-treated with Estradiol] results in increased expression of CCDC88B mRNA (PMID 32741896)
- [bisphenol A co-treated with the compound] results in decreased expression of CCDC89 mRNA (PMID 26496021)
- the compound inhibits the reaction [Dexamethasone results in decreased expression of CCKBR mRNA] (PMID 20032058)
- [estradiol 3-benzoate co-treated with [the compound co-treated with Estradiol]] results in increased expression of CCL11 mRNA (PMID 32741896)
- [estradiol 3-benzoate co-treated with [the compound co-treated with Estradiol]] results in increased expression of CCL12 mRNA (PMID 32741896)
- [estradiol 3-benzoate co-treated with [the compound co-treated with Estradiol]] results in increased expression of CCL19 mRNA (PMID 32741896)
- [estradiol 3-benzoate co-treated with [the compound co-treated with Estradiol]] results in increased expression of CCL2 mRNA (PMID 32741896)
- [estradiol 3-benzoate co-treated with [the compound co-treated with Estradiol]] results in increased expression of CCL28 mRNA (PMID 32741896)
- [estradiol 3-benzoate co-treated with [the compound co-treated with Estradiol]] results in increased expression of CCL3 mRNA (PMID 32741896)
- [estradiol 3-benzoate co-treated with [the compound co-treated with Estradiol]] results in increased expression of CCL4 mRNA (PMID 32741896)
- [estradiol 3-benzoate co-treated with [the compound co-treated with Estradiol]] results in increased expression of CCL5 mRNA (PMID 32741896)
- [estradiol 3-benzoate co-treated with [the compound co-treated with Estradiol]] results in increased expression of CCL6 mRNA (PMID 32741896)
- [estradiol 3-benzoate co-treated with [the compound co-treated with Estradiol]] results in increased expression of CCL7 mRNA (PMID 32741896)
- [estradiol 3-benzoate co-treated with [the compound co-treated with Estradiol]] results in increased expression of CCN2 mRNA (PMID 32741896)
- [estradiol 3-benzoate co-treated with [the compound co-treated with Estradiol]] results in increased expression of CCNA2 mRNA (PMID 32741896)
- [estradiol 3-benzoate co-treated with [the compound co-treated with Estradiol]] results in increased expression of CCNB1 mRNA (PMID 32741896)
- the compound inhibits the reaction [Dexamethasone results in decreased expression of CCNB1 mRNA] (PMID 20032058)
- [estradiol 3-benzoate co-treated with [the compound co-treated with Estradiol]] results in increased expression of CCNB2 mRNA (PMID 32741896)
- cinnamaldehyde inhibits the reaction [the compound results in increased expression of CCND1 protein] (PMID 32628957)
- [Methylnitrosourea co-treated with the compound] results in increased expression of CCND1 protein (PMID 25164625)
- Probenecid inhibits the reaction [the compound results in increased expression of CCND1 protein] (PMID 37352135)
- Quercetin inhibits the reaction [[Methylnitrosourea co-treated with the compound] results in increased expression of CCND1 protein] (PMID 25164625)
- the compound inhibits the reaction [Dexamethasone results in decreased expression of CCND1 mRNA] (PMID 20032058)
- [Estradiol co-treated with the compound] results in increased expression of CCNG1 mRNA (PMID 11375906)
- [bisphenol A co-treated with the compound] results in decreased expression of CCNG2 mRNA (PMID 26496021)
- [bisphenol A co-treated with the compound] results in increased expression of CCNT2 mRNA (PMID 26496021)
- [estradiol 3-benzoate co-treated with [the compound co-treated with Estradiol]] results in increased expression of CCR3 mRNA (PMID 32741896)
- [estradiol 3-benzoate co-treated with [the compound co-treated with Estradiol]] results in increased expression of CCR5 mRNA (PMID 32741896)
- [estradiol 3-benzoate co-treated with [the compound co-treated with Estradiol]] results in increased expression of CCR6 mRNA (PMID 32741896)
- [estradiol 3-benzoate co-treated with [the compound co-treated with Estradiol]] results in increased expression of CCRL2 mRNA (PMID 32741896)
- [bisphenol A co-treated with the compound] results in increased expression of CCT6A-PS2 mRNA (PMID 26496021)
- [bisphenol A co-treated with the compound] results in increased expression of CCT7 mRNA (PMID 26496021)
- [estradiol 3-benzoate co-treated with [the compound co-treated with Estradiol]] results in increased expression of CD163 mRNA (PMID 32741896)
- [bisphenol A co-treated with the compound] results in decreased expression of CD163L1 mRNA (PMID 26496021)
- [estradiol 3-benzoate co-treated with [the compound co-treated with Estradiol]] results in increased expression of CD177 mRNA (PMID 32741896)
- [estradiol 3-benzoate co-treated with [the compound co-treated with Estradiol]] results in increased expression of CD19 mRNA (PMID 32741896)
- [estradiol 3-benzoate co-treated with [the compound co-treated with Estradiol]] results in increased expression of CD200R1 mRNA (PMID 32741896)
- [estradiol 3-benzoate co-treated with [the compound co-treated with Estradiol]] results in increased expression of CD22 mRNA (PMID 32741896)
- [the compound co-treated with Estradiol] results in increased expression of CD22 mRNA (PMID 32741896)
- [estradiol 3-benzoate co-treated with [the compound co-treated with Estradiol]] results in increased expression of CD226 mRNA (PMID 32741896)
- the compound inhibits the reaction [Dexamethasone results in increased expression of CD24 mRNA] (PMID 20032058)
- [estradiol 3-benzoate co-treated with [the compound co-treated with Estradiol]] results in increased expression of CD274 mRNA (PMID 32741896)
- [estradiol 3-benzoate co-treated with [the compound co-treated with Estradiol]] results in increased expression of CD300A mRNA (PMID 32741896)
- [estradiol 3-benzoate co-treated with [the compound co-treated with Estradiol]] results in increased expression of CD300C2 mRNA (PMID 32741896)
- [estradiol 3-benzoate co-treated with [the compound co-treated with Estradiol]] results in increased expression of CD300LD mRNA (PMID 32741896)
- [estradiol 3-benzoate co-treated with [the compound co-treated with Estradiol]] results in increased expression of CD300LE mRNA (PMID 32741896)
- [estradiol 3-benzoate co-treated with [the compound co-treated with Estradiol]] results in increased expression of CD300LF mRNA (PMID 32741896)
- [bisphenol A co-treated with the compound] results in increased expression of CD320 mRNA (PMID 26496021)
- [estradiol 3-benzoate co-treated with [the compound co-treated with Estradiol]] results in increased expression of CD36 mRNA (PMID 32741896)
- the compound inhibits the reaction [Dexamethasone results in increased expression of CD36 mRNA] (PMID 20032058)
- [estradiol 3-benzoate co-treated with [the compound co-treated with Estradiol]] results in increased expression of CD3E mRNA (PMID 32741896)
- [estradiol 3-benzoate co-treated with [the compound co-treated with Estradiol]] results in increased expression of CD4 mRNA (PMID 32741896)
- [estradiol 3-benzoate co-treated with [the compound co-treated with Estradiol]] results in increased expression of CD48 mRNA (PMID 32741896)
- [bisphenol A co-treated with the compound] results in increased expression of CD52 mRNA (PMID 26496021)
- [estradiol 3-benzoate co-treated with [the compound co-treated with Estradiol]] results in increased expression of CD53 mRNA (PMID 32741896)
- [the compound co-treated with Estradiol] results in increased expression of CD55 mRNA (PMID 32741896)
- [bisphenol A co-treated with the compound] results in increased expression of CD59 mRNA (PMID 26496021)
- [estradiol 3-benzoate co-treated with [the compound co-treated with Estradiol]] results in increased expression of CD5L mRNA (PMID 32741896)
- [estradiol 3-benzoate co-treated with [the compound co-treated with Estradiol]] results in increased expression of CD68 mRNA (PMID 32741896)
- [estradiol 3-benzoate co-treated with [the compound co-treated with Estradiol]] results in increased expression of CD72 mRNA (PMID 32741896)
- [estradiol 3-benzoate co-treated with [the compound co-treated with Estradiol]] results in increased expression of CD74 mRNA (PMID 32741896)
- [bisphenol A co-treated with the compound] results in increased expression of CD93 mRNA (PMID 26496021)
- [bisphenol A co-treated with the compound] results in increased expression of CDC27 mRNA (PMID 26496021)
- [bisphenol A co-treated with the compound] results in decreased expression of CDC42EP3 mRNA (PMID 26496021)
- [estradiol 3-benzoate co-treated with [the compound co-treated with Estradiol]] results in increased expression of CDCA3 mRNA (PMID 32741896)
- the compound inhibits the reaction [Dexamethasone results in decreased expression of CDCA7 mRNA] (PMID 20032058)
- Finasteride inhibits the reaction [the compound results in decreased expression of CDH1 mRNA] (PMID 27866977)
- [Methylnitrosourea co-treated with the compound] results in decreased expression of CDH1 mRNA (PMID 25164625)
- [Methylnitrosourea co-treated with the compound] results in decreased expression of CDH1 protein (PMID 25164625)
- Qing Ye Dan inhibits the reaction [the compound results in decreased expression of CDH1 mRNA] (PMID 27866977)
- Quercetin inhibits the reaction [[Methylnitrosourea co-treated with the compound] results in decreased expression of CDH1 mRNA] (PMID 25164625)
- Quercetin inhibits the reaction [[Methylnitrosourea co-treated with the compound] results in decreased expression of CDH1 protein] (PMID 25164625)
- swertiamarin inhibits the reaction [the compound results in decreased expression of CDH1 mRNA] (PMID 27866977)
- the compound inhibits the reaction [Dexamethasone results in decreased expression of CDH13 mRNA] (PMID 20032058)
- [estradiol 3-benzoate co-treated with [the compound co-treated with Estradiol]] results in increased expression of CDH15 mRNA (PMID 32741896)
- [Methylnitrosourea co-treated with the compound] results in increased expression of CDH2 mRNA (PMID 25164625)
- [Methylnitrosourea co-treated with the compound] results in increased expression of CDH2 protein (PMID 25164625)
- Quercetin inhibits the reaction [[Methylnitrosourea co-treated with the compound] results in increased expression of CDH2 mRNA] (PMID 25164625)
- Quercetin inhibits the reaction [[Methylnitrosourea co-treated with the compound] results in increased expression of CDH2 protein] (PMID 25164625)
- [estradiol 3-benzoate co-treated with [the compound co-treated with Estradiol]] results in decreased expression of CDH7 mRNA (PMID 32741896)
- [bisphenol A co-treated with the compound] results in increased expression of CDK6 mRNA (PMID 26496021)
- [bisphenol A co-treated with the compound] results in decreased expression of CDK8 mRNA (PMID 26496021)
- [estradiol 3-benzoate co-treated with [the compound co-treated with Estradiol]] results in decreased expression of CDKL4 mRNA (PMID 32741896)
- chrysin inhibits the reaction [the compound results in decreased expression of CDKN1A mRNA] (PMID 29247772)
- Metformin inhibits the reaction [the compound results in decreased expression of CDKN1A mRNA] (PMID 26492952)
- Silymarin inhibits the reaction [the compound results in decreased expression of CDKN1A mRNA] (PMID 23500659)
- the compound inhibits the reaction [Dexamethasone results in increased expression of CDKN1A mRNA] (PMID 20032058)
- the compound inhibits the reaction [Dexamethasone results in decreased expression of CDKN3 mRNA] (PMID 20032058)
- [estradiol 3-benzoate co-treated with [the compound co-treated with Estradiol]] results in decreased expression of CDS1 mRNA (PMID 32741896)
- [estradiol 3-benzoate co-treated with [the compound co-treated with Estradiol]] results in increased expression of CEACAM19 mRNA (PMID 32741896)
- the compound inhibits the reaction [Dexamethasone results in increased expression of CEBPB mRNA] (PMID 20032058)
- the compound inhibits the reaction [Dexamethasone results in increased expression of CEBPD mRNA] (PMID 20032058)
- [estradiol 3-benzoate co-treated with [the compound co-treated with Estradiol]] results in increased expression of CEBPE mRNA (PMID 32741896)
- [estradiol 3-benzoate co-treated with [the compound co-treated with Estradiol]] results in increased expression of CELF2 mRNA (PMID 32741896)
- [estradiol 3-benzoate co-treated with [the compound co-treated with Estradiol]] results in increased expression of CELSR1 mRNA (PMID 32741896)
- [estradiol 3-benzoate co-treated with [the compound co-treated with Estradiol]] results in increased expression of CENPA mRNA (PMID 32741896)
- [estradiol 3-benzoate co-treated with [the compound co-treated with Estradiol]] results in increased expression of CENPF mRNA (PMID 32741896)
- [estradiol 3-benzoate co-treated with [the compound co-treated with Estradiol]] results in increased expression of CENPT mRNA (PMID 32741896)
- [bisphenol A co-treated with the compound] results in increased expression of CENPV mRNA (PMID 26496021)
- [estradiol 3-benzoate co-treated with [the compound co-treated with Estradiol]] results in increased expression of CENPW mRNA (PMID 32741896)
- [bisphenol A co-treated with the compound] results in decreased expression of CEP152 mRNA (PMID 26496021)
- [bisphenol A co-treated with the compound] results in decreased expression of CETN3 mRNA (PMID 26496021)
- [estradiol 3-benzoate co-treated with [the compound co-treated with Estradiol]] results in decreased expression of CFAP210 mRNA (PMID 32741896)
- [estradiol 3-benzoate co-treated with [the compound co-treated with Estradiol]] results in increased expression of CFB mRNA (PMID 32741896)

Compound: Testosterone (MeSH D013739)
